# GguR regulon

Organism: Ralstonia eutropha H16
Source: RegPrecise 3
Regulator type: Transcription factor
Size: 7 genes in 4 operons
Method: comparative genomics reconstruction; positions are relative to the first gene's start codon

Regulated operons:
- gguR. Site: CTGTCATCGTATGACTG at -81 (score 4.9). Genes: gguR (H16_B0126): Predicted D-glucarate or D-galactorate utilization regulator, GntR family.
- kdgD-kgsD. Sites: ACGTTGTCCTACAACAT at -289 (score 5); TTGTCATACGATGACTG at -94 (score 4.8). Genes: kdgD (H16_B0131): 5-dehydro-4-deoxyglucarate dehydratase (EC 4.2.1.41); kgsD (H16_B0130): Alpha-ketoglutaric semialdehyde dehydrogenase (EC 1.2.1.26).
- garD. Sites: GTGTTATCGTACAACTA at -157 (score 4.6); AAGTTGTCAGACAACGT at -57 (score 5). Genes: garD (H16_B0965): D-galactarate dehydratase (EC 4.2.1.42).
- gudD-tctC2-tctC1. Site: CAGTCATACGATGACAG at -90 (score 4.9). Genes: gudD (H16_B0127): Glucarate dehydratase (EC 4.2.1.40); tctC2 (H16_B0128): Tripartite tricarboxylate transporter family receptor, putative transporter for uronates; tctC1 (H16_B0129): Tripartite tricarboxylate transporter family receptor, putative transporter for uronates.

Biological process: Glucarate utilization; Galactarate utilization
Regulator family: GntR/Others
Regulator locus tag: H16_B0126
Regulog: GguR - Ralstonia
